Pathway figure: Impact of AMD administration on the Gastrointestinal (GIT) microbiota after oral and parenteral administration
Paper: Veterinary Medicine Needs New Green Antimicrobial Drugs. Pierre-Louis Toutain, et al. Front Microbiol. 2016;7:1196. PMC4971058, F4

Caption: Impact of AMD administration on the Gastrointestinal (GIT) microbiota after oral and parenteral administration. (A) After oral AMD administration, the distal intestinal microbiota (comprising zoonotic pathogens and the commensal flora) is exposed to the unabsorbed drug fraction in the proximal segment of the digestive tract (1-F%, where F = bioavailability). Potentially, this can lead to local selective pressure, thereby increasing the density of the resistant bacteria and resistance genes. This load of enriched resistant bacteria and resistance genes is then released into the environment via fecal excretion. These organisms and genes can reach humans by several pathways and thereby ultimately gain access to the human GIT microbiota. The principal pathway is via the food chain. (B) After systemic AMD administration most drugs used in veterinary medicine are eliminated, to varying degrees but often extensively, in the digestive tract, either by biliary secretion or by intestinal clearance as a consequence of eﬄux pumps in the GIT wall. Intestinal drug concentrations capable of selecting for resistant organisms, with consequential detrimental effects, may occur, as for the oral administration route. In addition, the impact of AMDs on the animal GIT microbiota is not limited to the easily cultivable aerobic fraction, which accounts for only 1–2% of the total microbiota (typically Escherichia coli and E. faeciens which are considered as sentinel bacteria). AMDs can also negatively impact on the much larger anaerobic population [reviewed by ()].
